Recent advances in the microbial synthesis of lactate-based copolymer
Recent advances in the microbial synthesis of lactate-based copolymer. Pengye Guo, et al. Bioresour Bioprocess. 2021 Dec;8(1):106. PMC10992027, F2

Synthetic pathway of PHA with various compositions in recombinant E. coli. Dotted arrows represent simplified metabolic processes. Letters in boxes indicate enzymes. Pct propionyl-CoA transferase, Bct butyryl-CoA transferase, PhaA β-ketothiolase, PhaB NADPH-dependent acetoacetyl-CoA reductase, PhaC PHA synthase, Ldh lactate dehydrogenase, CimA citramalate synthase, LeuB 3-isopropylmalate dehydrogenase, LeuCD isopropyl malate (IPM) isomerase, PanE 2HB dehydrogenase, PrpE propionyl-CoA synthetase, PDHc pyruvate dehydrogenase complex, IlvA l-threonine dehydratase, SucD succinate semialdehyde dehydrogenase, 4HbD 4HB dehydrogenase, OrfZ CoA transferase, XylB xylose dehydrogenase, XylC xylonolactonase, AceA isocitrate lyase, AceK isocitrate dehydrogenase kinase/phosphatase, YcdW glyoxylate reductase, XylA xylose isomerase, Dte d-tagatose 3-epimerase, FucK ribulose kinase, FucA aldolase, AldA aldehyde dehydrogenase, IlvBNmut mutant acetolactate synthase, AlsS acetolactate synthase, IlvC ketol-acid reductoisomerase, IlvD dihydroxyacid dehydratase, DhaB glycerol dehydratase, DhaT 1,3-propanediol dehydrogenase, AldD aldehyde dehydrogenase, Pcs′ ACS domain of tri-functional propionyl-CoA synthetase, PduP propionaldehyde dehydrogenase, PhaJ4 (R)-specific enoyl-CoA hydratase 4
